Curated chemical-gene interactions, Comparative Toxicogenomics Database
Organism: Chlorocebus aethiops

Effects on cell and tissue processes:
- the compound results in decreased viral life cycle, in Vero Cells (PMID 32205350)

Compound: Tilorone (MeSH D013994)
